RPM2 (SGD:S000004556)
GO-CAM causal activity model. Organism: Saccharomyces cerevisiae S288C.

Annotated activities:
- RPM2 acts in cytoplasmic translation [PMID 11404323]
- RPM2 acts in mitochondrial tRNA 5'-end processing [PMID 30759361]
- RPM2 acts in RNA processing [PMID 11522833]
- RPM2 acts in mitochondrion organization [PMID 11404323]
- RPM2 acts in tRNA 5'-leader removal [PMID 8366116]
- RPM2 acts in positive regulation of transcription by RNA polymerase II [PMID 16024791]
- RPM2 acts in mRNA processing [PMID 17267405]
Other statements:
- RPM2 (contributes to ribonuclease P activity) [PMID 8366116]
- RPM2 (located in mitochondrial matrix) [PMID 7544434]
- RPM2 (located in mitochondrion) [PMID 14576278]
- RPM2 (located in nucleus) [PMID 16024791]
- RPM2 (part of mitochondrial ribonuclease P complex) [PMID 3537697]
- RPM2 (part of ribonuclease P complex) [PMID 8366116]